Anteisoheptadecanoyllipoteichoic acid (n=24), linked, unsubstituted (cpd15750) in ModelSEED biochemistry

formula C121H236O135P24, charge -24, mass 4592.0

Formed in:
- 24 CDPglycerol + Diglucosyl-1,2 dianteisoheptadecanoylglycerol <=> 24 CMP + 24 H+ + Anteisoheptadecanoyllipoteichoic acid (n=24), linked, unsubstituted (rxn10293, EC 2.7.8.12)
Consumed in:
- 0.004866 Palmitoyllipoteichoic acid (n=24), linked, unsubstituted + 0.001122 Myristoyllipoteichoic acid (n=24), linked, unsubstituted + 0.001761 Stearoyllipoteichoic acid (n=24), linked, unsubstituted + 0.003687 Isoheptadecanoyllipoteichoic acid (n=24), linked, unsubstituted + 0.008667 Anteisoheptadecanoyllipoteichoic acid (n=24), linked, unsubstituted + 0.0005365 Isotetradecanoyllipoteichoic acid (n=24), linked, unsubstituted + 0.009356 Isopentadecanoyllipoteichoic acid (n=24), linked, unsubstituted + 0.01585 Anteisopentadecanoyllipoteichoic acid (n=24), linked, unsubstituted + 0.002264 Isohexadecanoyllipoteichoic acid (n=24), linked, unsubstituted + 0.002269 Palmitoyllipoteichoic acid (n=24), linked, glucose substituted + 0.0005201 Myristoyllipoteichoic acid (n=24), linked, glucose substituted + 0.0008257 Stearoyllipoteichoic acid (n=24), linked, glucose substituted + 0.001724 Isoheptadecanoyllipoteichoic acid (n=24), linked, glucose substituted + 0.004053 Anteisoheptadecanoyllipoteichoic acid (n=24), linked, glucose substituted + 0.0002488 Isotetradecanoyllipoteichoic acid (n=24), linked, glucose substituted + 0.00435 Isopentadecanoyllipoteichoic acid (n=24), linked, glucose substituted + 0.00737 Anteisopentadecanoyllipoteichoic acid (n=24), linked, glucose substituted + 0.001056 Isohexadecanoyllipoteichoic acid (n=24), linked, glucose substituted + 0.002032 Palmitoyllipoteichoic acid (n=24), linked, N-acetyl-D-glucosamine + 0.0004655 Myristoyllipoteichoic acid (n=24), linked, N-acetyl-D-glucosamine + 0.0007401 Stearoyllipoteichoic acid (n=24), linked, N-acetyl-D-glucosamine + 0.001545 Isoheptadecanoyllipoteichoic acid (n=24), linked, N-acetyl-D-glucosamine + 0.003631 Anteisoheptadecanoyllipoteichoic acid (n=24), linked, N-acetyl-D-glucosamine + 0.0002227 Isotetradecanoyllipoteichoic acid (n=24), linked, N-acetyl-D-glucosamine + 0.003895 Isopentadecanoyllipoteichoic acid (n=24), linked, N-acetyl-D-glucosamine + 0.006599 Anteisopentadecanoyllipoteichoic acid (n=24), linked, N-acetyl-D-glucosamine + 0.0009457 Isohexadecanoyllipoteichoic acid (n=24), linked, N-acetyl-D-glucosamine + 0.006441 Palmitoyllipoteichoic acid (n=24), linked, D-alanine substituted + 0.00148 Myristoyllipoteichoic acid (n=24), linked, D-alanine substituted + 0.002339 Stearoyllipoteichoic acid (n=24), linked, D-alanine substituted + 0.004889 Isoheptadecanoyllipoteichoic acid (n=24), linked, D-alanine substituted + 0.01149 Anteisoheptadecanoyllipoteichoic acid (n=24), linked, D-alanine substituted + 0.0007078 Isotetradecanoyllipoteichoic acid (n=24), linked, D-alanine substituted + 0.01236 Isopentadecanoyllipoteichoic acid (n=24), linked, D-alanine substituted + 0.02094 Anteisopentadecanoyllipoteichoic acid (n=24), linked, D-alanine substituted + 0.002997 Isohexadecanoyllipoteichoic acid (n=24), linked, D-alanine substituted <=> Lipoteichoic acid content (rxn10200)
- 24 UDP-glucose + Anteisoheptadecanoyllipoteichoic acid (n=24), linked, unsubstituted <=> 24 UDP + 24 H+ + Anteisoheptadecanoyllipoteichoic acid (n=24), linked, glucose substituted (rxn10302, EC 2.4.1.52)
- 24 UDP-N-acetylglucosamine + Anteisoheptadecanoyllipoteichoic acid (n=24), linked, unsubstituted <=> 24 UDP + 24 H+ + Anteisoheptadecanoyllipoteichoic acid (n=24), linked, N-acetyl-D-glucosamine (rxn10311, EC 2.7.8.-)
- 24 ATP + 24 D-Alanine + Anteisoheptadecanoyllipoteichoic acid (n=24), linked, unsubstituted <=> 24 PPi + 24 AMP + 24 H+ + Anteisoheptadecanoyllipoteichoic acid (n=24), linked, D-alanine substituted (rxn10320)
- 0.0001089 Anteisoheptadecanoyllipoteichoic acid (n=24), linked, unsubstituted + 0.0001102 Anteisopentadecanoyllipoteichoic acid (n=24), linked, unsubstituted <=> Anteisobranched, unsubstituted lipoteichoic acid (rxn12473)